Pathway figure: Hypothetic diagram of high-mobility group box protein 1 (HMGB1)-mediated upregulation of vascular endothelial growth factor (VEGF)-A in retinal ganglion cell (RGC)-5 cells in response to advanced glycation end products (AGEs) stimulation
Paper: High-mobility group box 1 protein is implicated in advanced glycation end products–induced vascular endothelial growth factor A production in the rat retinal ganglion cell line RGC-5. Jong-Jer Lee, et al. Mol Vis. 2012;18:838-850. PMC3327441, Figure 7
Candidate Homo sapiens genes, from OCR of the figure and alias matching: AGER, MAPK10, TLR3, TLR4, TLR2, TLR1, TLR8, MAPK9, MAPK8, HMGB1, TLR7, TLR9, TLR6, TLR10, VEGFA, TLR5

Caption: Hypothetic diagram of high-mobility group box protein 1 (HMGB1)-mediated upregulation of vascular endothelial growth factor (VEGF)-A in retinal ganglion cell (RGC)-5 cells in response to advanced glycation end products (AGEs) stimulation. The AGEs cause a rise in intracellular reactive oxidative species (ROS), which results in the release of HMGB1 into the extracellular space. Extracellular HMGB1 augments the signal via RAGE or TLR and mediates secretion of VEGF-A through the JNK signaling pathway, which was blocked by the HMGB1 inhibitor glycyrrhizin (GZ).
